Therapeutic Strategies for Metastatic Triple-Negative Breast Cancers: From Negative to Positive
Therapeutic Strategies for Metastatic Triple-Negative Breast Cancers: From Negative to Positive. Dey Nandini, et al. Pharmaceuticals (Basel). 2021 May;14(5):455. PMC8150754, F2

Targeted and immunotherapies in TNBC clinical studies. Several targeted drugs in the TNBC tumor and immune compartments have been explored either with a single agent or combinations to attack the tumor-microenvironment. Various signaling targets (including the PI3K-AKT-mTOR pathway; Wnt-beta-catenin pathway), DNA damage response pathway (targeting PARP), critical/relevant immune checkpoint pathway (PD-L1-PD-1 axis, CTLA4), angiogenic pathway (HIF1 alpha-VEGF), and ADC target (TROP2-mediated ADC) are shown. The molecular landscape of TNBC (including immune compartment) confers insight into the novel and investigational targeted therapies, which are directly confronting its heterogeneous biology, cellular signaling pathways, and their importance for targeting in TNBC tumor. This molecular landscape provides insight into the heterogeneous biology and rationale for targeted therapies. AR, androgen receptor; RED, FDA approved drugs; BLUE, FDA non-approved drugs but active in clinical trials.

Possible Homo sapiens genes, matched automatically to the figure's text: CD28, CTLA4, PTEN, HIF1A, PDK1, MTOR, AR, APC, MYC
Possible Mus musculus genes, matched automatically to the figure's text: Cd28, Ctla4, Pten, Hif1a, Pdk1, Mtor, tor, Ar, Apc, Myc
